Organism: Pseudomonas aeruginosa PAO1
General function: Involved in glutamate-cysteine ligase activity
Specific function: ATP + L-glutamate + L-cysteine = ADP + phosphate + gamma-L-glutamyl-L-cysteine

Metabolites
Adenosine triphosphate; ADP; gamma-Glutamylcysteine; Hydrogen ion; Inorganic phosphate; L-Cysteine; L-Glutamate; Phosphate

Gene Ontology
Function: acid-amino acid ligase activity; catalytic activity; glutamate-cysteine ligase activity; ligase activity; ligase activity, forming carbon-nitrogen bonds
Process: cellular metabolic process; glutathione biosynthetic process; glutathione metabolic process; metabolic process; peptide metabolic process

Protein: Glutamate--cysteine ligase (gshA, PA5203); also called Gamma-ECS, GCS, Gamma-glutamylcysteine synthetase